MIBiG BGC0002445: armillyl orsellinate, 8α-hydroxy-6-protoilludene

Organism: Armillaria gallica (NCBI taxon 47427)
Biosynthetic class: terpene
Locus: MT277003.1, positions 1-45006. Evidence linking the locus to the compound: Heterologous expression
Annotation: completeness unknown, quality questionable.

Compounds
- armillyl orsellinate: bioactivity: antifungal, antibacterial at 250.0 µg/mL
- 8α-hydroxy-6-protoilludene: SMILES CC1=C2CC[C@]2(C)[C@H]2CC(C)(C)C[C@H]2[C@@H]1O; database ids npatlas:NPA033501

Genes, in cluster order
- CYP-Arm1 (QJQ03970.1): CYP-Arm1. predicted role: biosynthetic, additional; domains p450
- CYP-Arm2 (QJQ03971.1): CYP-Arm2. predicted role: biosynthetic, additional; domains p450
- CYP-Arm3 (QJQ03972.1): CYP-Arm3. predicted role: biosynthetic, additional; domains p450
- 6-protoilludene_synthase (QJQ03973.1): Pro1. predicted role: biosynthetic; domains Terpene_synth_C
- CYP-Arm4 (QJQ03974.1): CYP-Arm4. predicted role: biosynthetic, additional; domains p450

References: PMID 33191459, doi:10.1007/s00253-020-11006-y, doi:10.1039/b001980l